Curated chemical-gene interactions, Comparative Toxicogenomics Database (part 1 of 2)
Organism: Rattus norvegicus

The compound results in increased expression of mRNA:
- A3galt2, A4galt, Aacs, Aard, Abcc5, Abo, Ace, Acta1, Acvrl1, Adam19, Adam4, Adamts1, Adamts15, Adamts2, Adamts5, Adamts9, Add3, Adgrg7, Adipoq, Adm, Adora2b, Adra1d, Aebp1, Agpat4, Agr2, Agr3, Ahnak, Aldh1a2, Aldh1a3, Alox5, Alox5ap, Ampd3, Angpt1, Ankrd10, Ankrd22, Ano1, Anxa1, Anxa10, Anxa13, Aoc3, Ap1m2, Ap1s2, Aplf, Apobec2, Aqp4, Areg, Arf2, Arg2, Arhgap20, Arhgap22, Arhgap28, Arhgef25, Arhgef28, Armcx2, Arnt2, Arsi, Aspn, Atp6v0d2, Avil, Axl, B3galnt1, B3galt5, B4galnt4, B4galt4, B4galt6, Baalc, Barx1, Batf3, Bcas1, Bcat1, Bcl2l15, Bdkrb1, Bend5, Bgn, Bhlhe22, Bicdl2, Blnk, Bmp4, Bmper, Bst1, C1qtnf2, C1qtnf5, C1qtnf7, C5ar1, Cacna1c, Cacna2d1, Cacnb3, Calcb, Calhm5, Calml4, Camk2d, Capg, Capn13, Capn6, Capn8, Capns2, Ca11, Ca4, Ca5b, Card9, Casp8, Cav1, Ccdc148, Ccdc8, Ccdc80, Ccl11, Ccl17, Ccl2, Ccl20, Ccl21, Ccl28, Ccl7, Ccn2, Ccr1, Ccr6, Cd177, Cd200, Cd248, Cd300le, Cd3d, Cd3e, Cd3g, Cd44, Cd55, Cd72, Cd79b, Cd83, Cd86, Cdc42ep2, Cdc42ep5, Cdcp1, Cdh11, Cdh3, Cdh6, Cdhr5, Cdx2, Cdyl, Cebpd, Cercam, Ch25h, Chga, Chgb, Chi3l1, Chn1, Chp2, Chrdl2, Chst1, Chst10, Chst7, Cib2 (PMID 27387713)
- Cilp, Ckb, Ckmt1, Clca1, Clca2, Clca4, Clca4l, Cldn5, Cldn7, Clec11a, Clec12a, Clec4a1, Clec4e, Clec9a, Clic1, Clic2, Clip2, Clrn3, Cma1, Cmah, Cmtm3, Col11a1, Col14a1, Col15a1, Col16a1, Col17a1, Col1a1, Col1a2, Col3a1, Col5a1, Col5a2, Col5a3, Col6a2, Col7a1, Col8a1, Colec12, Cox6a2, Cpa3, Cpe, Cpm, Cpne9, Cpxm1, Cpxm2, Cpz, Crabp2, Crispld2, Crlf1, Csf3r, Cspg4, Cst3, Ctbp2, Ctse, Ctsk, Cttnbp2nl, Cwh43, Cx3cl1, Cxadrl1, Cxcl12, Cxcl13, Cxcl2, Cxcl6, Cxcr4, Cxcr6, Ackr3, Cyba, Cygb, Cyp11b1, Cyp1b1, Cyp7b1, Cys1, Dab2, Dact3, Dagla, Dbn1, Dchs1, Dclk1, Dclk2, Dcn, Ddah2, Ddr2, Defa24, Degs2, Des, Dkk3, Dnajb3, Dok3, Dok4, Dpep1, Dpysl2, Dpysl4, Duox1, Duox2, Duoxa1, Duoxa2, Dusp9, Edn1, Ednra, Efemp1, Efemp2, Efhc1, Efna2, Efs, Egr2, Ehd4, Elf3, Eln, Emcn, Emp2, Emx2, Enah, Eno2, Entpd2, Epdr1, Ephb3, Epn3, Eps8l3, Erbb2, Espn, Esrp1, Etfbkmt, F2rl1, F3, Fam3b, Fam3d, Fam43a, Fap, Fblim1, Fbln1, Fbln5, Fbn1, Fbxl22, Fcer1a, Fcgbp, Fcgbpl1, Fcgr1a, Fcmr, Fcrla, Fermt1, Fes, Ffar4, Fgd2, Fgd6, Fgf2, Fgfbp1, Fgfr1, Fhl1, Fhl2, Fibin, Filip1, Fkbp10 (PMID 27387713)
- Fkbp14, Fkbp7, Flnc, Flrt2, Flrt3, Flt3, Fmod, Fndc1, Fos, Foxc1, Foxs1, Fry, Frzb, Fst, Fstl1, Fut2, Fut4, Fxyd3, Fzd2, Galnt16, Galnt3, Galr2, Garin3, Gask1b, Gata2, Gca, Gcnt1, Myzap, Gfra2, Ggt1, Ghrl, Gimap4, Gip, Gja1, Gja5, Gjc1, Gjb3, Gjb4, Glb1l, Gli2, Glis2, Glod5, Gls, Gmds, Gmpr, Gna15, Gng11, Gng8, Golm2, Gpa33, Gpbar1, Gpc3, Gpihbp1, Gpm6b, Gpr153, Gpr176, Gpr183, Gpr34, Gpr37l1, Gprc5a, Gprc5b, Gpx3, Gpx8, Grem1, Gria4, Gsn, Guca2a, H19, Has1, Hbegf, Hdgfl3, Hepacam2, Heph, Higd1b, Hnmt, Hoxa2, Hoxb13, Hoxb7, Hpgd, Hs3st1, Hspa12b, Htr2b, Htra3, Ier5l, Mnda, Ifitm2, Igf2bp2, Igfbp6, Igfbp7, Igsf10, Igsf3, Il13ra2, Il17a, Il17re, Il1r2, Il1rl1, Il20ra, Il22ra2, Il23a, Il24, Il6, Irag1, Itga8, Itgb4, Itgb6, Itgb7, Itgbl1, Itk, Itln1, Jag1, Jakmip1, Kcnd1, Kcne3, Kcng2, Kcnk1, Kcnk6, Kcnmb4, Kcnn4, Kcns3, Kcnt1, Kctd15, Kdelr3, Khdrbs3, Kitlg, Klf4, Klf5, Klhl23, Klra1, Klra5, Krt14, Krt17, Krt7, Krtcap3, Lad1, Lamb2, Lamb3, Lamc2, Lgals1, Lgals3bp, Lgals7, Lgi3, Lilrb4, Liph, Lmcd1, Lmo1, Lmo2, Lox, Loxl1, Loxl3, Lpar1 (PMID 27387713)
- Lpcat2, Lpl, Lpxn, Lratd1, Lrrc17, Lrrc49, Lrrc8e, Lrrk2, Ltb, Ltbp1, Ltbp2, Ltbp3, Lum, Lxn, Ly49s7, Ly6al, Ly6h, Lyl1, Lypd1, Lypd8, Lzts1, Mal, Mall, Map3k8, Marcksl1, Matk, Matn4, Mboat1, Mcpt1, Mdfi, Mefv, Meiob, Meox1, Mep1b, Metrnl, Mfap2, Mfap4, Mfap5, Mfng, Mgat4a, Mgp, Mical2, Mmd, Mmp11, Mmp13, Mmp2, Mmp23, Morn4, Mpzl1, Mpzl3, Mrc2, Mrgprx3, Ms4a10, Ms4a2, Ms4a7, Ms4a8, Msantd3, Msln, Mxra8, Myh1, Mylip, Myoc, Myof, Myoz1, Naaa, Naaladl1, Nacad, Nbl1, Ncam1, Ndrg1, Nectin4, Nes, Nexn, Niban2, Nid2, Nlrp3, Nmu, Nnat, Nox1, Noxa1, Noxo1, Npb, Npc1l1, Nppb, Npr2, Nradd, Nrarp, Nsg1, Nt5c1b, Nxpe3, Ogdhl, Ogn, Olfml1, Olfml2a, Olfml2b, Olfml3, Olr1, Or6k8, Osr1, Ovol1, P2ry12, P2ry6, P3h3, Pacc1, Padi2, Padi3, Padi4, Pcdh19, Pcdhac2, Pcdhb9, Pcolce2, Pde9a, Pdgfd, Pdgfra, Pdgfrb, Pdlim4, Pdpn, Pdx1, Pea15, Penk, Pfn2, Pgap1, Pgf, Pgm2, Pi16, Pik3ip1, Pik3r6, Pkp1, Pla2g2a, Plac8, Plat, Plau, Plaur, Plcd1, Plcxd3, Pld1, Pld2, Plekhg2, Pllp, Plod2, Plppr3, Plscr1, Plvap, Plxdc1, Plxdc2, Pmepa1, Podxl2, Pof1b, Postn, Pou2af1 (PMID 27387713)
- Ppp1r14d, Ppp1r1a, Ppp1r1b, Prag1, Prap1, Prcp, Prelp, Prkar2b, Prnp, Procr, Prrt1, Prrx1, Prrx2, Prss22, Prss30, Ptbp2, Ptgis, Ptk7, Ptn, Ptprc, Ptpro, Ptprz1, Ptx3, Pvr, Pxdn, Rab15, Rab25, Rab26, Rab31, Rab6b, Ramp3, Rap1gap, Rasl11b, Rasl12, Rassf9, Rbm24, Rcn3, Reg1a, Reg3a, Reg3b, Reg3g, Reg4, Rep15, Rev3l, Rflnb, Rgs10, Rgs7bp, Rhbdl2, Rhoj, Ror2, Rpe, Rprml, Rrad, Rspo1, RT1-DOb, Rtkn, Runx1t1, S100a1, S100a4, S100a6, Sag, Sall2, Sbp, Scara3, Scara5, Scarf2, Schip1, Scn3b, Scn5a, Scnn1b, Sctr, Scx, Sele, Selenom, Sema3b, Sema3f, Septin8, Serinc2, Serpinb1a, Serpinb5, Serpinb6a, Serpinh1, Serpini1, Sestd1, Sfrp2, Sfrp4, Sftpd, Sfxn3, Sgcg, Sgk1, Sgsm1, Sh2b2, Sh3kbp1, Shc2, Si, Sinhcaf, Sit1, Slc12a2, Slc13a1, Slc15a1, Slc18a1, Slc1a3, Slc25a24, Slc27a3, Slc44a4, Slc4a3, Slc51a, Slc5a8, Slc5a9, Slc7a9, Slc9a2, Slc9a5, Slit2, Slit3, Slpi, Smarcd3, Smim3, Smim5, Smoc2, Sms, Snai1, Sncg, Sntg2, Snx20, Snx7, Sorcs2, Sox4, Sox7, Sparc, Spata6, Spdef, Sphk1, Spib, Spink4, Spink8, Spns2, Spns3, Spon1, Spry2, Sptbn4, Srpk3, Srpx, Srpx2, Ssc5d, Sst, St14, St3gal2, St6galnac2, Steap1, Steap2 (PMID 27387713)
- Stmn2, Sulf1, Sult5a1, Susd3, Syndig1, Tac1, Tac3, Tacc1, Tacstd2, Tagln, Tax1bp3, Tbc1d9, Tbx1, Tenm3, Tff3, Tfpi2, Tgfb3, Tgfbr3, Thbd, Thbs2, Tifa, Timp2, Tlr4, Tlr8, Tm4sf1, Tm4sf20, Tm4sf5, Tm6sf1, Tmc4, Tmeff2, Tmem100, Tmem107, Tmem119, Tmem123, Tmem178a, Tmem40, Tmem45a, Tmem45b, Tmprss2, Tmprss4, Tmprss7, Tnc, Tnfaip6, Tnfrsf11b, Tnfrsf17, Tnfrsf26, Tnn, Tnxa-ps1, Tpbg, Tpd52, Tph1, Tpm2, Tppp3, Tpsb2, Trem2, Trem3, Trerf1, Trib2, Tril, Trim16, Trim46, Trpc6, Trpv4, Tshz3, Tspan1, Tspan11, Tspan13, Tspan2, Tspan3, Tspan5, Ttc22, Ttc9, Tubb2b, Ube2ql1, Uchl1, Upk1a, Upk1b, Upk3bl1, Ush1c, Vcam1, Vcan, Vegfd, Vil1, Vim, Vipr2, Vopp1, Vstm4, Vtcn1, Wdr47, Wdr86, Wls, Wnt11, Wnt2b, Wt1, Zbtb7c, Zc2hc1a, Zc3h12a, Zfp280d, Zfp521, Zg16, Zmynd15 (PMID 27387713)
- Abca4, Abca5, Abcc2, Abcc3, Abcc4, Abcd2, Abcg2, Abcg3l3, Abcg5, Acer3, Acot1, Acot2, Acot9, Acp5, Actn3, Adam28, Adcyap1, Adgrg2, Adh4, Afp, Agps, Ajuba, Akr1a1, Akr1b10, Akr1b7, Akr1c12, Akr1c19, Aldh18a1, Aldh1a1, Aldh1a7, Aldh1b1, Aldh3b1, Aldoa, Aldoc, Aloxe3, Alpl, Amhr2, Amn, Ankrd13b, Ankrd13d, Ankrd34a, Antxr1, Anxa7, Anxa9, App, Aqp3, Aqp7, Arc, Arhgap11a, Arhgap18, Arhgef9, Arl11, Arl6, Asah2, Asb16, Asb5, Asf1b, Aspm, Atp4a, Aurkb, Bard1, Bbof1, Bche, Bcl2l1, Bcl2l14, Bicdl1, Brip1, Bsn, Bspry, Bub1, Ca2, Cadps, Camkmt, Cap2, Carmil1, Carmil3, Casq1, Cblc, Cbr1, Dnaaf19, Cfap263, Ccdc34, Ccdc39, Drc2, Ccdc68, Ccdc92, Ccne2, Cd276, Cd46, Cda, Cdc20, Cdc25c, Cdc45, Cdc6, Cdca2, Cdca3, Cdca7, Cdk1, Cdkl1, Cdr2, Cds1, Cenpa, Cenpf, Cenpq, Cenpt, Cep41, Cep55, Cep57l1, Cep70, Cep72, Ces2c, Cfap210, Cgref1, Chaf1b, Chek2, Chrm3, Chrna10, Chrnb1, Chst14, Chst9, Chtf18, Cib3, Cinp, Ckap2, Ckap4, Clcf1, Clcnkb, Cldn23, Clec2d, Clhc1, Cmss1, Cnksr1, Comp, Coq4, Corin, Coro6, Cox6c-ps1, Cplx1, Creg2, Crxos1, Cryab, Cryl1, Csmd1, Cst6, Cstf3, Ctnna2, Ctps1, Ctps2, Cyp26b1, Cyp2c12 (PMID 25539665)
- Cyp2c24, Cyp2j10, Cyp3a62, Cyp4f5, Cyp7a1, Cyria, Cyyr1, Dapl1, Dbp, Dcakd, Dck, Dctd, Dctpp1, Ddit4l, Defb14, Dennd2d, Depdc1, Depdc1b, Dhdds, Dipk1b, Disp1, Dlgap5, Dmbx1, Dnaaf4, Dnai7, Dnajc5b, Dnal1, Dnph1, Dppa3, Drc3, Dsn1, Dus4l, Dusp18, Dync2li1, Dynlt1, Eaf2, Ebi3, Ect2, Efhc2, Eif2b2, Eif5a2, Ell3, Elovl6, Elovl7, Eme1, Epb41l4a, Epha8, Ephx1, Esco2, Espl1, Ezr, Fabp2, Fads3, Fam110c, Fam111a, Fam229b, Fam72a, Sack1f, Fanca, Fancb, Fancd2, Fas, Fbp2, Fbxl8, Fbxo36, Fbxw17, Fgf13, Fhl4, Fignl1, Fkbp11, Flvcr2, Fn3k, Foxn4, Fpr2l1, Frmpd1, Fsip1, Fzd3, Fzd6, G6pc3, G6pd, Gal3st1, Drc4, Gdf11, Gfap, Gfra3, Ggnbp1, Gins1, Gins2, Gins4, Gipc2, Gmfb, Gmnn, Gna14, Gnai1, Gnat1, Gorab, Got1l1, Gpat3, Gpatch11, Gpr137b, Gpx2, Gpx7, Grm4, Gsr, Gss, Gsta5, Gstcd, Gstm1, Gstm5, Gtpbp8, Gtse1, Guca1b, Gucy2c, H2bc1, H2bc4, H2bc8, H3c15, Haus4, Hdc, Hebp2, Henmt1, Hibch, Hist1h2bo, Hltf, Hmgn3, Hnrnpa1, Hpdl, Hsd3b2, Hsf2bp, Hspa4l, Hspb1, Ica1, Ifi27l2a, Ift56, Ift80, Ildr1, Impdh1, Incenp, Insl6, Ints2, Irak1bp1, Izumo1, Katnal1, Katnbl1, Kazald1, Kctd16, Kif11, Kif18a, Kif18b, Kif20a (PMID 25539665)
- Kif20b, Kif22, Kif2c, Kif3a, Kif9, Kifc3, Klhdc10, Klrg1, Knl1, Knstrn, Kntc1, Krt18, Krt23, Krt28, Krt33a, Krt76, Krt8, L1td1, L2hgdh, Lax1, Lekr1, Letm2, Lgals2, Lgsn, Lrat, Lrrc24, Lrrc46, Lrrc51, Lrrc59, Lrriq3, Ly49si2, Lypd6b, Lzts2, Maged2, Map3k6, Mapk15, Mapk4, Mastl, Mcm3, Mcm5, Mcm8, Mcrip2, Mdh1b, Saxo6, Me1, Melk, Mfge8, Mia, Mis18a, Mis18bp1, Mlec, Mms22l, Mns1, Mogat1, Mogat2, Morn1, Morn5, Mpzl2, Mrpl17, Mxd1, Mxd3, Mybl1, Mybl2, Myh10, Myh7b, Nat8, Nat8f2, Nat8f5, Ncapg, Ncaph, Ndc1, Ndc80, Nefl, Neil2, Nek5, Nhp2, Ninj2, Nipal2, Nkain1, Nme4, Nmrk1, Nmt2, Npdc1, Npr3, Npw, Nr6a1, Nrg1, Nt5dc2, Ntrk1, Nudcd3, Nudt17, Nuf2, Nup205, Nup210, Nusap1, Odf2l, Opn3, Or10a48, Or2t1, Or5h27, Orc1, Oscp1, Osgepl1, Osgin2, Pacrg, Parpbp, Pask, Pax8, Pbk, Pclaf, Pde5a, Pde6c, Pdgfrl, Pdlim2, Per2, Per3, Pfkfb2, Pgm2l1, Phgdh, Phkg1, Phlda2, Phtf2, Pik3r3, Pkmyt1, Pkp2, Pla1a, Plaat1, Plaat5, Plek2, Plekha4, Plgrkt, Plk1, Plk4, Plp2, Pnpla1, Pold2, Pole2, Polr3g, Popdc2, Ppfia2, Ppl, Ppm1j, Ppm1n, Ppp1r42, Prc1, Prkaa1, Prmt2, Prtfdc1, Psat1, Ptgr1 (PMID 25539665)
- Ptk2b, Ptpn13, Ptprn, Pygb, Rab19, Rab3d, Racgap1, Rack1, Rad51, Rad51ap1, Raet1l, Ramac, Ranbp3l, Rangrf, Rasl2-9, Rbbp7, Rbp7, Rbpjl, Rcn2, Rec8, Reep6, Rell1, Rell2, Rexo5, Rfc3, Rfc4, Rfx6, Rgr, Rgs5, Rhbdd2, Rhbg, Rhebl1, Rhobtb2, Ropn1, Rrm1, Rrm2, Rsl1, RT1-M3-1, RT1-M5, RT1-M6-1, Samd4a, Samd9l, Saxo2, Scamp5, Scgb1c1, Sdad1, Septin10, Sesn3, Setd7, Sfxn4, Sgcb, Sgtb, Shcbp1, Sidt1, Ska1, Slc12a8, Slc16a6, Slc1a6, SLC22A9, Slc23a3, Slc24a4, Slc25a33, Slc3a1, Slc44a3, Slc48a1, Slc5a5, Slc66a3, Slc7a4, Smpdl3b, Snrpa, Sntb1, Snx10, Snx12, Snx8, Sort1, Spag5, Spc25, Spdl1, Spef2, Spetex2a, Spsb4, Sri, Sspo, Sstr2, Stard6, Stk39, Stxbp1, Styxl1, Susd2, Syce3, Synj2, Sytl3, Tbc1d19, Tcf19, Tcfl5, Tcp11l1, Tctn2, Tdh, Tdp1, Tead1, Ten1, Tex15, Tex36, Tex38, Tfap2a, Tfcp2l1, Tfrc, Thbs4, Timeless, Tk1, Tma16, Tmbim1, Tmem116, Tmem120a, Tmem14a, Tmem151a, Tmem169, Tmem184c, Tmem35a, Tmem41a, Tmem67, Tmod4, Tomm40l, Tonsl, Top2a, Tp53inp1, Ift54, Traip, Trim13, Trim69, Triqk, Trmt10a, Trmt6, Troap, Trpm4, Tshr, Tslp, Tspan17, Tspo, Ttc12, Ttc39a, Ttc8, Ttk, Ttll1, Tubal3, Tubg2, Tusc3, Txlng, Tyms, Ube2c (PMID 25539665)
- Ube2t, Ubxn11, Uhmk1, Unc5b, Unc5c, Uts2b, Vldlr, Vpreb1b, Vpreb3, Vps36, Vrk2, Wdr31, Wdr54, Wdr93, Wwtr1, Xcl1, Xkr5, Xpo1, Xrcc1, Xrcc5, Zap70, Zbtb16, Zbtb37, Zdhhc21, Zfp296, Zfp367, Zfp57, Zfp956, Zfr2, Zmynd12 (PMID 25539665)
- A2m, Ablim3, Aoc1, Acer2, Acmsd, Adamtsl2, Adora1, Akr1b15, Aldh4a1, Aldoart2, Ampd2, Anpep, Anxa4, Aph1b, Aqp5, Arl8b, Atp5if1, Atp6v0e2, Atp6v1d, B4galt5, Baiap2l1, Banp, Bcl6, Bex3, Bsg, Btf3-ps8, C10h16orf90, C1h11orf24, C1qbp, C5l1, C7, Cage1, Camk2n1, Ca2, Ccl19, Cct5, Cd180, Cd24, Cd244, Cdc42ep4, Cdh13, Cep152, Cfap20, Cftr, Cimap1b, Cldn4, Clec10a, Clec4a3, Clic5, Col4a1, Crybg3, Cthrc1, Cxcl16, Cyb561, Cyp2c55, Dcdc2a, Ddah1, Dio3, Dnaja3, Dnajb9, Dnpep, Dynlt2b, Eif4b, Eif4ebp1, Elk4, Elovl2, Emp1, Enc1, Enpp4, Epcam, Epha3, Eppk1, Erich5, Eva1c, Fabp4, Fam13a, Fam180a, Fam25a, Fcho2, Fcrl2, Fem1a, Fgf21, Fkbp5, Fmo2, Foxo3, Ftl1l6, Fxyd2, Fxyd6, Galnt12, Galt, Gas5, Gcnt3, Gfm2, Gng13, Gpnmb, Gpr84, Grem2, Gskip, Gstm4, Gstt3, Herpud1, Hmgcl, Hnrnpa2b1, Hps1, Hsd11b1, Hspa1b, Hspa8, Hspd1-ps3, Hycc2, Ifitm6, Igfbp2, Igsf7l1, Il6r, Ints14, Irx5, Ivns1abp, Ajuba, Kif12, Kif2a, Klf9, Krt19, Krt20, Krt8-ps1, Ldhd, Lgals4, Lipogenin, Lpin1, Tomt, Lyz2, Map3k5, Marcks, Mcm10, Micu2, Mir34a, Mknk2, Mmp12, Mmp7, Mpst, Mt1a, Mt2, Mtss1, Myadm, Myo7b, Neu2, Nol8, Pabpc4, Panx2, Parp6, Pcyt1a, Pex6 (PMID 26194646)
- Pfkfb1, Phldb1, Pkdcc, Pla2g12a, Pla2g7, Pop1, Por, Ppara, Ppic, Prom1, Prr32, Psmg4, Ptp4a1, Pycr1, Rab30, Rapgef5, Retreg1, Rhoc, Ripor2, Rnf186, Rpl12, Rpl12-ps1, Rpl13, Rpl14, Rpl15l1, Rpl18al1, Rpl23a, Rpl27a-ps14, Rpl28, Rpl8, Rps15a, Rps19, Rps19-ps18, Rps2, Rps4x-ps13, Rpsa, Rrs1, Rsl1d1, RT1-Bb, Rtn4, S100a11, Sall1, Sardh, Scg5, Sdc4, Sdcbp2, Sh3bp5, Slamf9, Slc15a2, Slc25a32, Slc25a4, Slc45a3, Spp1, Spring1, Sptan1, Srsf4, Srxn1, Sulf2, Tars2, Tbc1d2, Tcea3, Tes, Tfap4, Tle1, Tpm1, Trim25, Trim26, Trim35, Trmt61a, Tspan8, Tstd3, Ugdh, Ugt2b7, Upp2, Vxn, Wbp1l, Wfdc21, Yars2, Ydjc, Zfp354a (PMID 26194646)
- Ak1, Apaf1, Apbb1, Apex1, Atm, Bak1, Bcl2, Bcl2a1, Birc5, Bok, Brca1, Camk2b, Card10, Casp1, Casp12, Casp2, Casp8ap2, Ccnb1, Ccnb2, Ccnd2, Ccnf, Cd40, Cd40lg, Cdc25a, Cdk2, Cdkn1b, Chaf1a, Ercc1, Exo1, Faslg, Fen1, Gpr132, Lig1, Mad2l1, Mcm4, Mdm2, Mir136, Mir141, Mir146a, Mir146b, Mir183, Mir184, Mir200a, Mir200b, Mir200c, Mir204, Mir211, Mir215, Mir223, Mir26b, Mir376c, Mir379, Mir429, Msh2, Mutyh, Nek2, Pes1, Pmp22, Pms1, Pms2, Pold1, Pole, Poli, Ppm1d, Pttg1, Pycard, Rad17, Rad18, Ran, Rbl1, Ripk2, Srd5a2, Tnf, Tnfrsf10b, Wee1, Wrnip1, Xrcc2 (PMID 22079235)
- Bcl10, Bcl2l11, Bik, Birc3, Brca2, Casp9, Ccna2, Cdkn2a, Cdkn2b, Chek1, Cradd, Dnajc2, E2f1, E2f3, Faim, Hrk, Inha, Lhx4, Mcm2, Mir28, Mki67, Nol3, Ppp3ca, Prlr, Terf1, Traf3 (PMID 20562052)
- Abcb1b, Abcb4, Actb, Akr7a3, Anxa2, Anxa5, Ccnd1, Ccng1, Clu, Col2a1, Ddit3, Eno1, Gapdh, Gstp1, Hsd17b2, Itgb1, Nfkbia, Nqo1, Prdx1, Timp1, Tuba1a, Tubb5, Ucp2, Ywhaz (PMID 15120968)
- Ccn2, Cyp27a1, Fgf19, Grhl2, Il1a, Il1b, Itga3, Mapk1, Mapk3, Mapk13, Muc1, Notch4, Rbpjl2, Sox9 (PMID 38160780)
- Bax, Ccne1, Cdkn1a, Fabp5, Gstp1, Hmgb2, Irf1, Mcm6, Myc, Odc1, Pcna, S100a10, Tmsb10 (PMID 20124500)
- Cyp11a1, Star (PMID 24632374)
- Gadd45a, Mgmt (PMID 22507866)
- Gclc, Txn1 (PMID 27402187)
- Mir224, Mir93 (PMID 27371368)

The compound results in increased methylation of gene:
- 1700009N14Rikl, 1700012B07Rikl, A1cf, Aadat, Abat, Abca1, Abcc12, Abcd3, Abtb1, Acd, Ackr2, Aco1, Acot12, Acot4, Acox1, Acrbp, Acsl1, Acsm3, Actc1, Actl9b, Acvr1, Adam23, Adamts9, Adcy6, Adgrl2, Adh7, Adipor1, Adrb2, Adtrp, Ager, Agfg1, Agfg2, Agmat, Auh, Agxt, Ahrr, Akp3, Akr1b7, Akr7a3, Aktip, Alb, Aldh1a2, Aldh1b1, Aldob, Alg14, Alox5ap, Ank3, Ano4, Anpep, Anxa11, Aox3, Ap1s2, Ap3m1, Apmap, Apoa2, Apoa5, Apoc2, Apod, Apof, Apom, Aqp8, Araf, Arglu1, Arhgdig, Arhgef18, Arid1a, Arid1b, Arl2, Armcx1, Armcx3, Arnt2, Arrdc4, Art2b, Asb10, Asb4, Asb7, Asgr1, Asic3, Asl, Aspdh, Atf5, Atf6, Atf7ip, Atg3, Atox1, Atp1b1, Atp2a2, Atp5mg, Azi2, Bace2, Bag6, Baiap2l1, Banp, Bbs5, Bcl2l1, Bcl6, Bcl6b, Bco1, Bhlha15, Bhmt, Bhmt2, Bloc1s1, Bmf, Brd3, Bsg, Btd, Bud13, Bzw1, C10h17orf58, C10h5orf15, C1qbp, C1ql3, C2h1orf52, C3h11orf96, C4bpa, C5h1orf210, C5h1orf216, Cacnb4, Camk4, Camkmt, Caps2, Ca5a, Casp6, Cat, Cavin4, Cbln2, Cbln3, Cbx7, Ccdc102a, Ccdc171, Ccdc68, Ccdc87, Ccl6, Ccl9, Ccn5, Ccna1, Cct4, Cd164, Cd247, Cd300lf, Cdc42bpg, Cdc42ep1, Cdc42ep5, Cdh1, Cdh5, Cdk4, Cdkl1, Cdkn3, Ceacam3, Celf3, Celsr3 (PMID 22079235)
- Cenpa, Cenpc, Cers1, Ces2h, Cfap45, Ch25h, Chchd2, Chd7, Chga, Chit1, Chmp5, Chrna5, Chrna6, Chst12, Chst8, Ciao3, Ciart, Cilp2, Cipc, Cit, Clca1, Cldn11, Cldn14, Cldn3, Cldn6, Clec11a, Clpx, Cltb, Cmah, Cnmd, Cnnm1, Cnot7, Cnpy2, Cnr1, Cntnap1, Cog6, Colgalt1, Commd1, Commd10, Copz2, Coq6, Coq8a, Cox11, Cox7b, Cox7c, Cpa1, Cpeb4, Cpn2, Cpq, Crb2, Creb1, Crem, Crisp2, Crls1, Crp, Crtac1, Crygb, Cryge, Crygn, Csad, Cse1l, Csnk1d, Ctbp2, Cuedc2, Cutal, Cwc15, Cxcl11, Cxhxorf38, Cyld, Cyp2c23, Cyp2d2, Cyp46a1, Cyp4x1, Cyth3, Dao, Dapk3, Dapl1, Dapp1, Dcakd, Ddit4l, Ddr1, Ddx17, Ddx39a, Ddx50, Def8, Dek, Dele1, Depdc7, Dhcr24, Dhtkd1, Dio1, Dip2c, Disc1, Dmap1, Dmgdh, Dmxl1, Dnaaf9, Dnai4, Dnajb3, Dnajc14, Dnajc18, Dnase2b, Dok1, Dorip1, Dpt, Dpy19l3, Drd1, Dtnb, Dtx3l, Dtymk, Dynll2, Ebp, Ece2, Echdc1, Edf1, Eef1akmt1, Eepd1, Efnb1, Efnb3, Egr2, Eif3b, Eif4a1, Eif5, Elac1, Elf3, Elovl1, Emc1, Emc8, Enoph1, Enpp2, Entpd4, Entpd6, Entpd8, Eola1, Ephx1, Ephx3, Epsti1, Epx, Errfi1, Espn, Esrrg, Etv4, Eva1b, Eya3, F10, F12, F5, F7, F8, Fads6 (PMID 22079235)
- Fah, Fahd2a, Siral1, Fam120b, Fam174c, Fastk, Fbll1, Fbp2, Fbxo28, Fbxo5, Fbxo7, Fcf1, Fdxacb1, Fga, Fgb, Fgf11, Fgl1, Fhad1, Flnb, Flot2, Fmo3, Fn1, Fnbp1l, Foxa3, Foxn1, Fundc2, Fxr1, Gabre, Gabrp, Gad1, Gal, Galnt2, Galt, Gc, Gch1, Gck, Gdap2, Gdf15, Gdf6, Gdpd5, Gins2, Gins3, Gipc3, Git2, Gja1, Gja3, Gla, Glrb, Gltp, Gng7, Golph3, Golph3l, Gpatch11, Gpbp1l1, Gpd1, Gpld1, Gpr17, Gpr19, Gpr39, Grb14, Grhpr, Grin2a, Grm1, Gsap, Gsta2, Gsta3, Gsta5, Gstt1, Qtman, Gtf2i, Gtpbp10, Gtpbp8, H1f1, H2ax, Hacl1, Hap1, Hcrtr2, Hdac1, Hdac2, Hectd2, Hecw2, Herpud1, Hexb, Hif1a, Hk3, Hmgb4, Hmgcr, Hmgcs1, Hnf4a, Hnrnph2, Hoga1, Hormad1, Hoxa9, Hoxb4, Hoxc4, Hoxc5, Hpca, Hpd, Hrg, Hsd17b2, Hsd17b6, Hspb8, Htr1f, Ibsp, Id3, Idh3a, Ifrd2, Ift20, Ift57, Ift70b, Ift88, Igfbp6, Il13ra1, Il33, Il3ra, Il9, Impa1, Inka2, Ins1, Ipo4, Iqub, Irag1, Ireb2, Itgad, Itgb6, Jak2, Jpt2, Kbtbd11, Kbtbd2, Kcne3, Kcnh6, Kcnip4, Kcnj4, Kcnk2, Kcns1, Kdm1b, Kdm4d, Kics2, Kif15, Kin, Klf5, Klk1c6, Klk7, Krt28, Krt73, Krt75, Krt82, Krt83, Lamp1, Large1 (PMID 22079235)
- Lasp1, Lcn12, Lefty1, Lepr, Lgals5, Lgi4, Lifr, Limd2, Lingo1, Lingo3, Lipc, Llgl2, Lnx2, Loxl3, Lpar6, Lpcat3, Lrch1, Lrrc27, Lrrc52, Lypd4, Lypla2, Magix, Magt1, Man2c1, Manea, Map3k1, Map3k11, Map3k12, Map4k4, Mapk15, Marchf10, Mbl2, Mblac2, Med1, Med19, Melk, Met, Metap1, Metap2, Mettl25b, Slc68a1, Slc60a1, Mfsd6, Mfsd8, Mgarp, Mgrn1, Mgst1, Mid1ip1, Mief1, Mier1, Miga2, Miip, Mlc1, Mmp14, Mmp23, Mmrn2, Morn1, Mprip, Mrc1, Mrfap1, Mrm1, Mrpl43, Mrpl46, Mrps18a, Mrps34, Mst1, Mtch1, Mthfs, Mtrf1l, Mttp, Mtus1, Mybphl, Mycn, Myl9, Myo9a, Myocd, Myorg, Myoz1, Naa60, Naaa, Nat14, Nat8, Ncam2, Nck2, Ncoa2, Ncoa4, Ndufa12, Ndufb4, Ndufv2, Nfia, Nkap, Nle1, Nmbr, Nme3, Nnat, Nnmt, Nop16, Npm1, Npy5r, Nqo1, Nr1d1, Nr1h4, Nr1i3, Nr3c1, Nr4a1, Nrp1, Nrp2, Nsa2, Nsd1, Nt5e, Ntng2, Nucb1, Nudc, Nudt3, Nup62, Ofd1, Ola1, Olfml2b, Olr1433, Opn4, Or2y1, Or4k48, Or51k1, Or51l1, Or5bh3, Or5w11, Or7c70, Or8b44b, Orm1, Osbpl11, Osbpl6, Otop3, P2ry12, P3h4, Pabpc2, Pacrg, Pals2, Pam, Pcdha10, Pcdha12, Pcdha13, Pcdha5, Pcdha9, Pcdhb3, Pcdhga10, Pcdhga11, Pcdhga12, Pcdhga3, Pcdhga5, Pcdhga9 (PMID 22079235)
- Pcdhgb7, Pcdhgb8, Pcgf6, Pctp, Pde6a, Pdgfc, Pdia2, Pdk4, Pex26, Pgap1, Pgap4, Pgm3, Phb2, Phc1, Phgdh, Phkg1, Phox2a, Pias2, Pigr, Pigv, Pik3ip1, Pim1, Pklr, Pkmyt1, Pkp1, Plau, Plbd2, Plcd3, Plek2, Plekhf1, Plekhf2, Plekhh3, Plpp6, Plrg1, Pm20d1, Pmaip1, Pmepa1, Pnrc2, Pold2, Polg, Polr1d, Polr3h, Popdc1, Ppa2, Ppard, Ppcs, Ppp1r14bl, Ppp1r27, Ppp1r3b, Ppp1r3c, Ppp3r2, Ppt1, Prdx1, Prdx3, Prdx4, Prep, Prepl, Prickle2, Prkab1, Prkcb, Prkn, Prorp, Proz, Prrc1, Prrt4, Prss27, Prxl2a, Psma7, Psmb11, Psmb5, Psmd14, Psmd5, Psmg1, Ptgfr, Ptms, Ptp4a1, Ptpa, Ptpro, Ptprz1, Pwwp3b, Pycr1, Qprt, Rab12, Rab1b, Rab20, Rab32, Rab35, Rab3gap2, Rabgap1, Rabggta, Rabl6, Rad51c, Raly, Ramac, Rangrf, Rapsn, Rara, Rasl11a, Rbm27, Rcan1, Recql4, Recql5, Reep3, Reep6, Rer1, Rex1bd, Rhebl1, Rhobtb1, Rhot2, Ric8a, Rida, Rlim, Rnase10, Rnase1l2, Rnf125, Rnf19a, Rnf225, Rnf34, Rnf38, Rnf8, Rpa1, Rpf2, Rpl27l2, Rpl31, Rpl7, Rplp2, Rpp25, Rps12l4, Rps21, Rps27a, Rps6kc1, Rps6kl1, Rsrc1, RT1-T24-4, Rwdd3, S1pr2, Saa4, Sall3, Samd4a, Sardh, Sarm1, Saxo5, Scd, Scrg1, Scrn1, Sdc3, Sebox, Sec61b, Selenop, Septin9 (PMID 22079235)
- Serpina3n, Serpinf2, Sf3a2, Sftpa1, Sftpb, Sh3glb2, Shank1, Shisa7, Siah2, Slc16a2, Slc17a2, Slc17a7, Slc19a1, Slc20a2, Slc22a6, Slc22a8, Slc25a25, Slc25a27, Slc25a29, Slc25a33, Slc25a47, Slc26a1, Slc27a2, Slc27a6, Slc28a1, Slc28a3, Slc2a2, Slc38a3, Slc39a2, Slc39a4, Slc39a7, Slc3a1, Slc52a3, Slc6a12, Slc7a2, Slc7a5, Slpi-ps2, Slurp2, Smim38, Sncaip, Sncg, Snrnp48, Snrpn, Snurf, Snx8, Sostdc1, Sp5, Spag11b, Spg7, Spo11, Spp2, Sprtn, Srp19, Srp68, Srpk1, Srpra, Srprb, Srrm1, Ssc5d, Sstr2, St3gal3, St6gal1, Stap1, Stat2, Stat5b, Stk40, Stra6l, Stx16, Stx1a, Stx5, Sult2a2, Suox, Susd4, Sycp2, Syt2, Tab2, Tada1, Taf13, Taf9b, Taok3, Tat, Tbc1d20, Tbc1d25, Tbx21, Tceal1, Tdrd5, Tek, Tent2, Terc, Tert, Thap3, Thpol1, Thyn1, Timm8a2, Timm8b, Tlr2, Tm4sf4, Tmco4, Tmem114, Tmem141, Tmem150b, Tmem154, Tmem160, Tmem178a, Tmem179, Tmem214, Tmem243, Tmem25, Tmem26, Tmem65, Tmprss11c, Tmprss6, Tmprss9, Tnfrsf12a, Tnfrsf4, Tomm22, Tomm40l, Top1mt, Tp53, Tpd52, Tpmt, Tpra1, Tprkb, Tpst1, Trappc2, Trappc6a, Trerf1, Mlnr, Trim39, Trim52, Trpv5, Tsc1, Ttc38, Ttr, Tubgcp3, Tulp2, Twist2, Txk, Txn2, Txndc9, Txnip, Txnrd2, Tymp, Uba1, Uba52, Uba7, Ubald1, Ube3d, Ucn, Ucn2 (PMID 22079235)
- Ugt1a1, Ugt1a5, Unc45b, Unk, Upb1, Uqcrc1, Uso1, Usp10, Usp19, Usp32, Usp51, Uxt, Vangl2, Vars1, Vegfa, Vegfb, Vipr2, Vpreb1b, Vpreb3, Vps37c, Washc3, Wbp4, Wdr4, Wdr41, Wdr46, Wiz, Wsb2, Xbp1, Xkr8, Yif1b, Ykt6, Ywhaq, Zbtb24, Zbtb38, Zbtb44, Zc3h6, Zc3hav1, Zdhhc19, Zdhhc20, Zdhhc9, Zfp260, Zfp263, Zfp329, Zfp354a, Zfp382, Zfp385a, Zfp395, Zfp518a, Zfp9, Zfx, Zic3, Zkscan1, Zfp641, Zpr1, Zrsr2-ps1 (PMID 22079235)
- Foxe1, Hs6st1, Lrfn3, Mybl1, Phf21b, Polr3g, Sbno1, Thumpd1 (PMID 27387713)

The compound results in decreased expression of mRNA:
- Aass, Abcc6, Abcc8, Abcg3, Abhd14b, Abhd2, Aoc1, Acaca, Acnat2, Actl7b, Acvr1c, Adap2, Adcyap1, Adcyap1r1, Agt, Agxt, Aknad1, Akr1c1, Aldh2, AMY2, Ang, Aox3, Apcs, Apoa4, Apoa5, Apoc4, Apom, Apon, Ar, Arhgef40, Arid4a, Ark2c, As3mt, Asgr1, Asgr2, Aspdh, Aspg, Atm, Atp6v0d2, Atxn7l3b, Avp, Avpr1a, Awat1, Bace1, Bbs10, Bcl3, Bcl6b, Bend7, Bhlhe40, Bmf, Bnipl, Bpifa3, Bpifb6, Brca1, Btg1, C1galt1c1, C1qtnf3, C1r, C1rl, C1s, C2cd2l, C4a, C4bpb, C5, C5ar2, C8b, C9, Cacna1s, Cacnb4, Caln1, Camsap2, Ca3, Ca5b, Cav2, Cbln2, Ccdc28b, Ccdc81, Ccl19, Ccl4, Scart1, Cd274, Cd300lf, Cdo1, Celf2, Ces1d, Ces5a, Cfb, Cfh, Cfhr1, Cfi, Chm, Chrm2, Chrnb2, Cish, Cited2, Ckm, Clcn4, Cldn19, Cldn2, Cldn22, Cntf, Cntnap1, Col22a1, Coq10a, Mug6, Cpb2, Cpeb4, Cpn2, Cpne6, Cpne8, Cpq, Crip2, Crot, Cryaa, Csf3r, Ctsr, Ctxn3, Cxcl1, Cxcl12, Cxcr2, Cyp1a2, Cyp2a2, Cyp2c11, Cyp2c6, Cyp2d2, Cyp2d3, Cyp3a18, Cyp3a2, Cyp3a73, Cyp4a2, Cyp4a8, Cyp4f4, Cytl1, Dab1, Dcun1d1, Defb51, Dhrs7, Dll1, Dnajb5, Dnali1, Dock2, Dpt, Dpyd, Dpysl5, Drd2, Dusp26, Dusp4, Dydc1, Eddm3b, Ednra, Efna1 (PMID 25539665)
- Efnb2, Egfr, Eid1, Entpd4, Ephb6, Erf, Erich6, Etv3, Etv6, F10, F12, F5, F9, Fabp7, Fads6, Fahd1, Faim2, Fam162a, Fam168a, Farp2, Fgd1, Fgf1, Fgf14, Fgf16, Fgg, Fgl1, Flrt1, Fmr1, Fndc5, Fndc8, Foxe1, Fxyd1, Fzd1, Fzd3, Garin4, Gas6, Gck, Gdnf, Gfap, Gfpt2, Gfra1, Ggct, Ghr, Gimd1, Gje1, Gltpd2, Gmcl1, Gnmt, Gp1bb, Gpat4, Gpld1, Gpr3, Gstm2, Gstm7, H1f0, H1f6, H2aj, Hamp, Hexim1, Hhex, Hpx, Hrh2, Hsd3b5, Hspb3, Htra1, Hyal1, Id4, Igf2, Igfals, Il1r1, Il25, Il7, Inhba, Inhbc, Inmt, Ins2, Irf7, Isg15, Itgb1bp2, Itih1, Itih3, Jrk, Jrkl, Kap, Kcnb1, Kcnd2, Kcnip1, Kcnn2, Kcnq3, Kcnrg, Kif26b, Klkb1, Krt39, Krt81, Ksr1, Kynu, Lbp, Lcn12, Lefty1, Lep, Lhx6, Lhx8, Lin7a, Lipc, Lmnb1, Loxl4, Lpgat1, Lrfn3, Lrp1, Lrrc36, Lrrc8a, Mab21l2, Mageb3, Magi2, Man2b1, Map7d1, Mapk8ip1, Marchf1, Masp1, Mau2, Mbl2, Mcoln3, Mcpt10, Mcpt8, Mcpt9, Mcts2, Me3, Meox2, Mgat4b, Mmel1, Mon1b, Mpeg1, Mreg, Mrgprg, Mst1, Msx1, Msx2, Mt4, Mug1, Mug2, Mup4, Mup5, Mybphl, Myc, Mylk, Mzf1, Naaladl2, Nampt, Nanog, Nat8f2 (PMID 25539665)
- Ncam2, Nes, Net1, Neurl1, Nfil3, Nfkbiz, Nkx1-2, Nme3, Nog, Nos1ap, Notch1, Notum, Nox4, Npas1, Npas2, Npat, Npffr1, Npvf, Nrbp2, Nrtn, Nrxn1, Ntf3, Nxnl2, Oaf, Oas1a, Oas1i, Oas1k, Oasl, Oat, Olr1493, Omd, Or10al5b, Or10j7, Or10p22, Or12j3, Or13p5, Or1ad1, Or1o2c, Or2b4, Or3a1, Or4f53b, Or4f60b, Or4k35, Or52h7, Or5an6, Or5bb12, Or5m8, Or5o1, Or6b2, Or6d13b, Or6f2, Or7e169, Or7e176, Or8b54c, Or8k25, Or9s13, Or9s14, Or9s15, Osbpl6, P2rx7, Pald1, Paqr9, Parp14, Pax3, Pc, Pcdhgb2, Pck1, Pde1a, Pde5a, Pds5a, Pdzd7, Pdzrn3, Peg12, Pfas, Phf20l1, Phyhd1, Phykpl, Pid1, Pigm, Pigr, Pik3c3, Pik3r1, Pira2, Pkp3, Pla2g3, Plcb2, Plekhb1, Plekhg5, Plpp3, Pnpla7, Pogk, Pou2af1, Pparg, Ppp1r3b, Ppp2r3a, Prg4, Proc, Prodh1, Prss27, Prtg, Psg19, Ptgdr2, Ptgs1, Ptk6, Pzp2, Qser1, Ranbp17, Ranbp6, Rarres1, Reep1, Rflna, Rgs3, Rgs9bp, Rgsl2h, Rhag, Rln3, Rnase4, Rnf144b, Rnf39, Rprm, Scara5, Scgb1a1, Scn1b, Sebox, Sel1l, Serpina11, Serpina3c, Serpina3m, Serpina4, Serpind1, Serping1, Sez6, Sgo2, Shank3, Slc10a1, Slc10a5, Slc16a10, Slc16a4, Slc17a2, Slc17a6, Slc19a2, Slc1a2, Slc22a17, Slc25a2, Slc26a1, Slc27a5, Slc29a4, Slc41a2, Slc43a1, Slc43a3 (PMID 25539665)

Compound: furan (MeSH C039281)
